# Galactose-1-phosphate uridylyltransferase (GAL7, YBR018C, UniProt P08431); also called Gal-1-P uridylyltransferase, UDP-glucose--hexose-1-phosphate uridylyltransferase

Organism: Saccharomyces cerevisiae S288C
EC: 2.7.7.12
General function: Involved in UDP-glucose:hexose-1-phosphate uridylyltransferase activity
Specific function: UDP-glucose + alpha-D-galactose 1-phosphate = alpha-D-glucose 1-phosphate + UDP-galactose

## Pathways
Amino sugar and nucleotide sugar metabolism (PW002413); Amino sugar and nucleotide sugar metabolism (ec00520); Galactose metabolism (ec00052)

## Reactions
Galactose 1-phosphate + Uridine diphosphate glucose => Glucose 1-phosphate + UDP-D-galactose
UDP-D-galactose + Glucose 1-phosphate <=> Uridine diphosphate glucose + Galactose 1-phosphate
Uridine triphosphate + Galactose 1-phosphate + hydron <=> Pyrophosphate + UDP-D-galactose
Galactose 1-phosphate + Uridine diphosphate glucose <=> UDP-D-galactose + Glucose 1-phosphate

## Metabolites
Galactose 1-phosphate; Uridine diphosphate glucose; Pyrophosphate; Glucose 1-phosphate; Uridine triphosphate; UDP-D-glucose; UDP-D-galactose; udp-galactose; hydron; alpha-D-glucose 1-phosphate

## Gene Ontology
Function: zinc ion binding; catalytic activity; nucleotidyltransferase activity; uridylyltransferase activity; transferase activity; UDP-glucose:hexose-1-phosphate uridylyltransferase activity; transferase activity, transferring phosphorus-containing groups; binding; ion binding; cation binding; metal ion binding; transition metal ion binding
Process: monosaccharide metabolic process; hexose metabolic process; galactose metabolic process; metabolic process; small molecule metabolic process; alcohol metabolic process

## References
PMID 2851900, PMID 7762304, PMID 7813418, PMID 6715281, PMID 6324089